BBP-MUD2 branchpoint-binding complex
Organism: Saccharomyces cerevisiae S288C
Complex Portal accession: CPX-1417
Also called: MSL5-MUD2 branchpoint-binding complex; Mud2-Msl5-BP complex
Assembly: Heterodimer

Orchestrates spliceosome assembly by binding the intron branchpoint sequence 5-prime-UACUAAC and establishes cross intron-bridging interactions with the U1 snRNP (CPX-23) at the 5-prime splice site of an unspliced intron in an RNA transcript.

Gene Ontology: pre-mRNA branch point binding (GO:0045131); mRNA splicing, via spliceosome (GO:0000398); spliceosomal complex assembly (GO:0000245); nucleus (GO:0005634)

Components:
- MUD2 (Splicing factor MUD2, UniProt P36084), 1 copy
- MSL5 (Branchpoint-bridging protein, UniProt Q12186), 1 copy

Evidence: physical interaction evidence used in manual assertion (ECO:0000353); intact:EBI-971077